MNXR194537: reaction in the MetaNetX namespace

Reaction: (5R)-5-hydroxy-L-lysyl-[collagen] (MNXM1090558) + L-methionyl-[collagen] (MNXM1135037) + hypobromite (MNXM732001) = [collagen]-(5R)-5-hydroxy-L-lysyl-N-S-L-methionyl-[collagen] (MNXM1135038) + bromide (MNXM740736) + H2O (WATER)
Not balanced or not checked.
Compounds:
- (5R)-5-hydroxy-L-lysyl-[collagen] (MNXM1090558; rheaG:12752)
- L-methionyl-[collagen] (MNXM1135037; rheaG:16949)
- hypobromite (MNXM732001; chebi:29250), BrO, charge -1, SMILES [O-]Br
- [collagen]-(5R)-5-hydroxy-L-lysyl-N-S-L-methionyl-[collagen] (MNXM1135038; rheaG:16950)
- bromide (MNXM740736; chebi:15858), Br, charge -1, SMILES [Br-]
- H2O (WATER; mnx:WATER), H2O, charge 0, SMILES [H]O[H]

The same reaction in each source database:
- Rhea 66012: (5R)-5-hydroxy-L-lysyl-[collagen] + L-methionyl-[collagen] + hypobromite = [collagen]-(5R)-5-hydroxy-L-lysyl-N-S-L-methionyl-[collagen] + bromide + H2O + H(+)
